A mathematical model (Homo sapiens)

Compartments: Cell (size 1) GO:0005623

Species
- APC: initial 96.602; UniProt P25054 APC
- APC_Axin: symbol APCAxin; initial 0.0015; UniProt O15169 AXIN1; UniProt P25054 APC
- APC_Axin_GSK3b: symbol APCAxinGSK3B; initial 0.0076; UniProt O15169 AXIN1; UniProt P25054 APC; UniProt P49841 GSK3B
- APC_bCatenin: symbol APCBCatenin; initial 3.4392; UniProt P35222 CTNNB1; UniProt P25054 APC
- Akt: initial 200; UniProt P31749 AKT1
- Axin: initial 0.0008; UniProt O15169 AXIN1
- bCatenin: symbol BCatenin; initial 42.722; UniProt P35222 CTNNB1
- bRaf: symbol BRaf; initial 200; UniProt P15056 BRAF
- C3G: initial 500; UniProt Q13905 RAPGEF1
- Dsha: initial 0; UniProt O14640 DVL1
- Dshi: initial 100; UniProt O14640 DVL1
- EGF: initial 600; UniProt P01133 EGF
- ERK: initial 260; UniProt P27361 MAPK3
- GSK3b: symbol GSK3B; initial 49.137; UniProt P49841 GSK3B
- MEK: initial 680; UniProt Q02750 MAP2K1
- P90Rsk: initial 60; UniProt Q15418 RPS6KA1
- PI3K: initial 100
- PIP2: initial 700; CHEBI:0018348
- PIP3: initial 0; CHEBI:0016618
- PKCD: initial 0; UniProt Q05655 PRKCD
- PP2A: initial 240; UniProt P67775 PPP2CA
- PTEN: initial 270; UniProt P60484 PTEN
- RKIP: initial 20.909; UniProt P30086 PEBP1
- Raf1: initial 100; UniProt P04049 RAF1
- RafPPtase: initial 60; UniProt P67775 PPP2CA
- Rap1: initial 200; UniProt P62834 RAP1A
- Rap1_Gap: symbol Rap1Gap; initial 12; UniProt P47736 RAP1GAP
- Ras: initial 100; UniProt P01112 HRAS
- Ras_Gap: symbol RasGap; initial 100; UniProt P20936 RASA1
- SOS: initial 100; UniProt Q07889 SOS1
- TCF: initial 6.1879; UniProt Q9UJU2 LEF1
- bCatenin_TCF: symbol TCFBCatenin; initial 8.8121; UniProt Q9UJU2 LEF1; UniProt P35222 CTNNB1
- X: initial 10.263
- boundEGFR: symbol bEGFR; initial 0; UniProt P00533 EGFR; UniProt P01133 EGF
- freeEGFR: symbol fEGFR; initial 300; UniProt P00533 EGFR
- pAPC_pAxin_GSK3b: symbol pAPCpAxinGSK3B; initial 0.0153; UniProt P25054 APC; UniProt O15169 AXIN1; UniProt P49841 GSK3B
- pAPC_pAxin_GSK3b_bCatenin: symbol pAPCpAxinGSK3BBCatenin; initial 0.002; UniProt O15169 AXIN1; UniProt P49841 GSK3B; UniProt P35222 CTNNB1; UniProt P25054 APC
- pAPC_pAxin_GSK3b_pbCatenin: symbol pAPCpAxinGSK3BpBCatenin; initial 0.002; UniProt P35222 CTNNB1; UniProt P49841 GSK3B; UniProt O15169 AXIN1; UniProt P25054 APC
- pAkt: initial 0; UniProt P31749 AKT1
- pbCatenin: symbol pBCatenin; initial 0.9881; UniProt P35222 CTNNB1
- pbRaf: symbol pBRaf; initial 0; UniProt P15056 BRAF
- pC3G: initial 0; UniProt P01024 C3
- pEGFR: initial 0.05; fixed; UniProt P00533 EGFR
- pERK: initial 0; UniProt P28482 MAPK1
- pGSK3b: symbol pGSK3B; initial 0.85544; UniProt P49841 GSK3B
- pMEK: initial 0; UniProt Q02750 MAP2K1
- pP90Rsk: initial 0; UniProt Q15418 RPS6KA1
- pPI3K: initial 0
- pRKIP: initial 0.8619; UniProt P30086 PEBP1
- pRaf1: initial 0; UniProt P04049 RAF1
- pRap1: initial 0; UniProt P62834 RAP1A
- pRas: initial 0; UniProt P62070 RRAS2
- pSOS: initial 0; UniProt Q07889 SOS1
- null: initial 1

Reactions
1. EGFR dephosphorylation: pEGFR <=> freeEGFR
   rate = Cell * Function_for_EGFR_dephosphorylation(V1, Cell)
   GO:0038004
2. Raf1 dephosphorylation (RafPPtase modifier): RafPPtase + pRaf1 <=> RafPPtase + Raf1
   rate = Cell * Function_for_Raf1_dephosphorylation__RafPPtase_modifier(Kcat10a, Km10a, RafPPtase, Cell, pRaf1)
   GO:0000185
3. Raf1 dephosphorylation (pAkt modifier): pAkt + pRaf1 <=> pAkt + Raf1
   rate = Cell * Function_for_Raf1_dephosphorylation__pAkt_modifier(Kcat10b, Km10b, Cell, pAkt, pRaf1)
   GO:0051390
4. MEK phosphorylation (pbRaf modifier): pbRaf + MEK <=> pbRaf + pMEK
   rate = Cell * Function_for_MEK_phosphorylation__pbRaf_modifier(Kcat11a, Km11a, MEK, Cell, pBRaf)
   EC 2.7.11.1, GO:0004709, GO:0000186
5. MEK phosphorylation (pRaf1, pRKIP and RKIP modifiers): pRKIP + pRaf1 + MEK <=> pRKIP + pRaf1 + pMEK
   modifier: RKIP (lowers the rate)
   rate = Cell * Function_for_MEK_phosphorylation__pRaf1__pRKIP_and_RKIP_modifiers(MEK, RKIP, Cell, k11b1, k11b2, pRKIP, pRaf1)
   EC 2.7.11.1, GO:0004709, GO:0000186
6. MEK dephosphorylation (PP2A modifer): pMEK + PP2A <=> MEK + PP2A
   rate = Cell * Function_for_MEK_dephosphorylation__PP2A_modifer(Kcat12, Km12, PP2A, Cell, pMEK)
   GO:0051389
7. ERK phosphorylation (pMEK modifier): pMEK + ERK <=> pMEK + pERK
   rate = Cell * Function_for_ERK_phosphorylation__pMEK_modifier(ERK, Kcat13, Km13, Cell, pMEK)
   EC 2.7.12.2, GO:0000187, GO:0004708
8. ERK dephosphorylation (PP2A modifer): pERK + PP2A <=> ERK + PP2A
   rate = Cell * Function_for_ERK_dephosphorylation__PP2A_modifer(Kcat14, Km14, PP2A, Cell, pERK)
   GO:0000188
9. RKIP phosphorylation (pERK modifier): pERK + RKIP <=> pERK + pRKIP
   rate = Cell * Function_for_RKIP_phosphorylation__pERK_modifier(RKIP, Cell, k15a, pERK, pRKIP)
   GO:0016310
10. RKIP dephosphorylation: pRKIP <=> RKIP
   rate = Cell * Function_for_RKIP_dephosphorylation(V15b, Cell, pRKIP)
   GO:0016311
11. RKIP degradation: RKIP <=> null
   rate = Cell * Function_for_RKIP_degradation(RKIP, Cell, k15c)
   GO:0030163
12. bRaf phosphorylation (pRas modifier): pRas + bRaf <=> pRas + pbRaf
   rate = Cell * Function_for_bRaf_phosphorylation__pRas_modifier(BRaf, Kcat16a, Km16a, Cell, pRas)
   GO:0016310
13. bRaf phosphorylation (pRap1 modifier): pRap1 + bRaf <=> pRap1 + pbRaf
   rate = Cell * Function_for_bRaf_phosphorylation__pRap1_modifier(BRaf, Kcat16b, Km16b, Cell, pRap1)
   GO:0016310
14. P90Rsk dephosphorylation: pP90Rsk <=> P90Rsk
   rate = Cell * Function_for_P90Rsk_dephosphorylation(Cell, k18a, pP90Rsk)
   GO:0016311
15. P90Rsk phosphorylation (pERK modifier): pERK + P90Rsk <=> pERK + pP90Rsk
   rate = Cell * Function_for_P90Rsk_phosphorylation__pERK_modifier(Kcat18b, Km18b, P90Rsk, Cell, pERK)
   GO:0016311
16. PI3K phosphorylation (boundEGFR modifier): boundEGFR + PI3K <=> boundEGFR + pPI3K
   rate = Cell * Function_for_PI3K_phosphorylation__boundEGFR_modifier(Kcat19a, Km19a, PI3K, bEGFR, Cell)
   GO:0016310
17. PI3K phosphorylation (pRas modifier): PI3K <=> pPI3K
   modifier: pRas (raises the rate)
   rate = Cell * Function_for_PI3K_phosphorylation__pRas_modifier(Kcat19b, Km19b, PI3K, Cell, pRas)
   GO:0016310
18. PI3K dephosphorylation: pPI3K <=> PI3K
   rate = Cell * Function_for_PI3K_dephosphorylation(Cell, k19c, pPI3K)
   GO:0016311
19. EGFR binding: freeEGFR + EGF <=> boundEGFR
   rate = Cell * Function_for_EGFR_binding(EGF, bEGFR, Cell, fEGFR, k21, k22)
   GO:0070851
20. PIP2 phosphorylated to PIP3: pPI3K + PIP2 <=> pPI3K + PIP3
   rate = Cell * Function_for_PIP2_phosphorylated_to_PIP3(Kcat20, Km20, PIP2, Cell, pPI3K)
   GO:0016310
21. PIP3 dephosphorylated to PIP2: PTEN + PIP3 <=> PTEN + PIP2
   rate = Cell * Function_for_PIP3_dephosphorylated_to_PIP2(Kcat21, Km21, PIP3, PTEN, Cell)
   GO:0016311
22. Akt phosphorylation (PIP3 modifier): PIP3 + Akt <=> PIP3 + pAkt
   rate = Cell * Function_for_Akt_phosphorylation__PIP3_modifier(Akt, Kcat22a, Km22a, PIP3, Cell)
   GO:0016310
23. Akt dephosphorylation : pAkt <=> Akt
   rate = Cell * Function_for_Akt_dephosphorylation(Kcat22b, Km22b, Cell, pAkt)
   GO:0016311
24. C3G phosphorylation (boundEGFR modifier): boundEGFR + C3G <=> boundEGFR + pC3G
   rate = Cell * Function_for_C3G_phosphorylation__boundEGFR_modifier(C3G, Kcat23a, Km23a, bEGFR, Cell)
   GO:0016310
25. C3G dephosphorylation: pC3G <=> C3G
   rate = Cell * Function_for_C3G_dephosphorylation(Cell, k23b, pC3G)
   GO:0016311
26. Rap1 phosphorylation (pC3G modifier): pC3G + Rap1 <=> pC3G + pRap1
   rate = Cell * Function_for_Rap1_phosphorylation__pC3G_modifier(Kcat24, Km24, Rap1, Cell, pC3G)
   GO:0016310
27. Rap1 dephosphorylation (Rap1_GAP modifer): Rap1_Gap + pRap1 <=> Rap1_Gap + Rap1
   rate = Cell * Function_for_Rap1_dephosphorylation__Rap1_GAP_modifer(Kcat25, Km25, Rap1Gap, Cell, pRap1)
   GO:0016311
28. PKCD synthesis: GSK3b <=> GSK3b + PKCD
   rate = Cell * Function_for_PKCD_synthesis(GSK3B, V26a, Cell, k26a)
   GO:0009058
29. PKCD degradation: PKCD <=> null
   rate = Cell * Function_for_PKCD_degradation(PKCD, Cell, k26b)
   GO:0030163
30. GSK3b phosphorylation (pERK modifier): pERK + GSK3b <=> pERK + pGSK3b
   rate = Cell * Function_for_GSK3b_phosphorylation__pERK_modifier(GSK3B, Kcat27a, Cell, pERK)
   GO:0016310
31. GSK3b phosphorylation (pAkt modifier): pAkt + GSK3b <=> pAkt + pGSK3b
   rate = Cell * Function_for_GSK3b_phosphorylation__pAkt_modifier(GSK3B, Kcat27b, Cell, pAkt)
   GO:0016310
32. GSK3b synthesis: RKIP <=> RKIP + GSK3b
   rate = Cell * Function_for_GSK3b_synthesis(RKIP, Cell, k27c)
   GO:0009058
33. GSK3b dephosphorylation: pGSK3b <=> GSK3b
   rate = Cell * Function_for_GSK3b_dephosphorylation(Kcat27d, Cell, pGSK3B)
   GO:0016311
34. Dsh activation: Dshi <=> Dsha
   rate = Cell * Function_for_Dsh_activation(Dshi, W, Cell, k28)
   GO:0072376
35. Dsh deactivation: Dsha <=> Dshi
   rate = Cell * Function_for_Dsh_deactivation(Dsha, Cell, k29)
   GO:2000257
36. freeEGFR degradation: freeEGFR <=> null
   rate = Cell * Function_for_freeEGFR_degradation(Cell, fEGFR, k3)
   GO:0030163
37. APC_Axin_GSK3b complex disassembly (Dsha modifier): Dsha + APC_Axin_GSK3b <=> GSK3b + APC_Axin + Dsha
   rate = Cell * Function_for_APC_Axin_GSK3b_complex_disassembly__Dsha_modifier(APCAxinGSK3B, Dsha, Cell, k30)
   GO:0043624
38. APC_Axin_GSK3b complex formation: APC_Axin + GSK3b <=> APC_Axin_GSK3b
   rate = Cell * Function_for_APC_Axin_GSK3b_complex_formation(APCAxin, APCAxinGSK3B, GSK3B, Cell, k311, k312)
   GO:0005515
39. APC and Axin phosphorylation (in compound): APC_Axin_GSK3b <=> pAPC_pAxin_GSK3b
   rate = Cell * Function_for_APC_and_Axin_phosphorylation__in_compound(APCAxinGSK3B, Cell, k32a)
   GO:0016310
40. APC and Axin dephosphorylation (in compound): pAPC_pAxin_GSK3b <=> APC_Axin_GSK3b
   rate = Cell * Function_for_APC_and_Axin_dephosphorylation__in_compound(Cell, k32b, pAPCpAxinGSK3B)
   GO:0016311
41. APC_Axin complex formation: APC + Axin <=> APC_Axin
   rate = Cell * APC_Axin_complex_formation(APC, APCAxin, Axin, Cell, k33a1, k33a2)
   GO:0005515
42. Axin degradation: Axin <=> null
   rate = Cell * Function_for_Axin_degradation(Axin, Cell, k33b)
   GO:0030163
43. Axin synthesis: bCatenin + bCatenin_TCF <=> bCatenin + bCatenin_TCF + Axin
   rate = Cell * Function_for_Axin_synthesis(BCatenin, TCFBCatenin, Cell, k33c1, k33c2)
   GO:0045727
44. pAPC_pAxin_GSK3b_bCatenin complex formation: bCatenin + pAPC_pAxin_GSK3b <=> pAPC_pAxin_GSK3b_bCatenin
   rate = Cell * Function_for_pAPC_pAxin_GSK3b_bCatenin_complex_formation(BCatenin, Cell, k341, k342, pAPCpAxinGSK3B, pAPCpAxinGSK3BBCatenin)
   GO:0005515
45. bCatenin phosphorylation (in compond): pAPC_pAxin_GSK3b_bCatenin <=> pAPC_pAxin_GSK3b_pbCatenin
   rate = Cell * Function_for_bCatenin_phosphorylation__in_compound(Cell, k35, pAPCpAxinGSK3BBCatenin)
   GO:0016310
46. pAPC_pAxin_GSK3b_pbCatenin complex disassembly: pAPC_pAxin_GSK3b_pbCatenin <=> pbCatenin + pAPC_pAxin_GSK3b
   rate = Cell * Function_for_pAPC_pAxin_GSK3b_pbCatenin_complex_disassembly(Cell, k36, pAPCpAxinGSK3BpBCatenin)
   GO:0043624
47. APC_bCatenin complex formation: bCatenin + APC <=> APC_bCatenin
   rate = Cell * Function_for_APC_bCatenin_complex_formation(APC, APCBCatenin, BCatenin, Cell, k37a1, k37a2)
   GO:0043624
48. bCatenin synthesis: null <=> bCatenin
   rate = Cell * Function_for_bCatenin_synthesis(V37b, Cell)
   GO:0045727
49. bCatenin degradation: bCatenin <=> null
   rate = Cell * Function_for_bCatenin_degradation(BCatenin, Cell, k37c)
   GO:0030163
50. bCatenin_TCF complex binding: TCF + bCatenin <=> bCatenin_TCF
   rate = Cell * Function_for_bCatenin_TCF_complex_binding(BCatenin, TCF, TCFBCatenin, Cell, k381, k382)
   GO:0005515
51. X synthesis: bCatenin_TCF <=> X + bCatenin_TCF
   rate = Cell * Function_for_X_synthesis(Km39, TCFBCatenin, Cell, k39)
   GO:0009058
52. boundEGFR degradation: boundEGFR <=> null
   rate = Cell * Function_for_boundEGFR_degradation(bEGFR, Cell, k4)
   GO:0030163
53. X degradation: X <=> null
   rate = Cell * Function_for_X_degradation(X, Cell, k40)
   GO:0030163
54. pbCatenin degradation: pbCatenin <=> null
   rate = Cell * Function_for_pbCatenin_degradation(Cell, k41, pBCatenin)
   GO:0030163
55. SOS phosphorylation (PKCD. pERK and boundEGFR modifiers) : PKCD + pERK + boundEGFR + SOS <=> PKCD + pERK + boundEGFR + pSOS
   rate = Cell * Function_for_SOS_phosphorylation__PKCD__pERK_and_boundEGFR_modifiers_(PKCD, bEGFR, Cell, k51, k52, k53, k54, pERK)
   GO:0016310
56. SOS dephosphorylation: pSOS <=> SOS
   rate = Cell * Function_for_SOS_dephosphorylation(Cell, k6a, pSOS)
   GO:0016311
57. SOS dephosphorylation (pP90Rsk modifier): pP90Rsk + pSOS <=> pP90Rsk + SOS
   rate = Cell * Function_for_SOS_dephosphorylation__pP90Rsk_modifier(Kcat6b, Km6b, Cell, pP90Rsk, pSOS)
   GO:0016311
58. Ras phosphorylation (pSOS modifier): pSOS + Ras <=> pSOS + pRas
   rate = Cell * Function_for_Ras_phosphorylation__pSOS_modifier(Kcat7, Km7, Ras, Cell, pSOS)
   GO:0016310
59. Ras synthesis: null <=> Ras
   rate = Cell * Function_for_Ras_synthesis(V8a, Cell)
   GO:0045727
60. Raf1 phosphorylation (pRas modifier): pRas + Raf1 <=> pRas + pRaf1
   rate = Cell * Function_for_Raf1_phosphorylation__pRas_modifier(Kcat9a, Km9a, Raf1, Cell, pRas)
   GO:0016310
61. Raf1 phosphorylation (X modifier): X + Raf1 <=> X + pRaf1
   rate = Cell * Function_for_Raf1_phosphorylation__X_modifier(Km9b, Raf1, W, X, Cell, k9b)
   GO:0016310
62. bRaf dephosphorylation (RafPPtase modifier): RafPPtase + pbRaf <=> RafPPtase + bRaf
   rate = Cell * function_for_bRaf_dephosphorylation(Kcat17a, RafPPtase, pBRaf, Km17a, Cell)
63. bRaf dephosphorylation (pAkt modifier): pAkt + pbRaf <=> pAkt + bRaf
   rate = Cell * function_for_bRaf_dephosphorylation(Kcat17b, pBRaf, pAkt, Km17b, Cell)

Functions
- Function_for_Raf1_phosphorylation__X_modifier(Km9b, Raf1, W, X, Cell, k9b) = k9b * W * X * Raf1 / (Km9b + Raf1) / Cell
- function_for_bRaf_dephosphorylation(Kcat17a, pbRaf, RafPPase, Km17a, volume) = Kcat17a * pbRaf * RafPPase / (Km17a + pbRaf) / volume
- Function_for_EGFR_dephosphorylation(V1, Cell) = V1 / Cell
- Function_for_Raf1_dephosphorylation__RafPPtase_modifier(Kcat10a, Km10a, RafPPtase, Cell, pRaf1) = Kcat10a * RafPPtase * pRaf1 / (pRaf1 + Km10a) / Cell
- Function_for_Raf1_dephosphorylation__pAkt_modifier(Kcat10b, Km10b, Cell, pAkt, pRaf1) = Kcat10b * pAkt * pRaf1 / (pRaf1 + Km10b) / Cell
- Function_for_MEK_phosphorylation__pbRaf_modifier(Kcat11a, Km11a, MEK, Cell, pBRaf) = Kcat11a * pBRaf * MEK / (MEK + Km11a) / Cell
- Function_for_MEK_phosphorylation__pRaf1__pRKIP_and_RKIP_modifiers(MEK, RKIP, Cell, k11b1, k11b2, pRKIP, pRaf1) = k11b1 * pRaf1 * MEK / (1 + ((RKIP - pRKIP) / k11b2)^2) / Cell
- Function_for_MEK_dephosphorylation__PP2A_modifer(Kcat12, Km12, PP2A, Cell, pMEK) = Kcat12 * PP2A * pMEK / (pMEK + Km12) / Cell
- Function_for_ERK_phosphorylation__pMEK_modifier(ERK, Kcat13, Km13, Cell, pMEK) = Kcat13 * pMEK * ERK / (ERK + Km13) / Cell
- Function_for_ERK_dephosphorylation__PP2A_modifer(Kcat14, Km14, PP2A, Cell, pERK) = Kcat14 * PP2A * pERK / (pERK + Km14) / Cell
- Function_for_RKIP_phosphorylation__pERK_modifier(RKIP, Cell, k15a, pERK, pRKIP) = k15a * pERK * (RKIP - pRKIP) / Cell
- Function_for_RKIP_dephosphorylation(V15b, Cell, pRKIP) = V15b * pRKIP / Cell
- Function_for_RKIP_degradation(RKIP, Cell, k15c) = k15c * RKIP / Cell
- Function_for_bRaf_phosphorylation__pRas_modifier(BRaf, Kcat16a, Km16a, Cell, pRas) = Kcat16a * pRas * BRaf / (BRaf + Km16a) / Cell
- Function_for_bRaf_phosphorylation__pRap1_modifier(BRaf, Kcat16b, Km16b, Cell, pRap1) = Kcat16b * pRap1 * BRaf / (BRaf + Km16b) / Cell
- Function_for_P90Rsk_dephosphorylation(Cell, k18a, pP90Rsk) = k18a * pP90Rsk / Cell
- Function_for_P90Rsk_phosphorylation__pERK_modifier(Kcat18b, Km18b, P90Rsk, Cell, pERK) = Kcat18b * pERK * P90Rsk / (P90Rsk + Km18b) / Cell
- Function_for_PI3K_phosphorylation__boundEGFR_modifier(Kcat19a, Km19a, PI3K, bEGFR, Cell) = Kcat19a * bEGFR * PI3K / (PI3K + Km19a) / Cell
- Function_for_PI3K_phosphorylation__pRas_modifier(Kcat19b, Km19b, PI3K, Cell, pRas) = Kcat19b * pRas * PI3K / (PI3K + Km19b) / Cell
- Function_for_EGFR_binding(EGF, bEGFR, Cell, fEGFR, k21, k22) = (k21 * EGF * fEGFR - k22 * bEGFR) / Cell
- Function_for_PIP2_phosphorylated_to_PIP3(Kcat20, Km20, PIP2, Cell, pPI3K) = Kcat20 * pPI3K * PIP2 / (PIP2 + Km20) / Cell
- Function_for_PIP3_dephosphorylated_to_PIP2(Kcat21, Km21, PIP3, PTEN, Cell) = Kcat21 * PTEN * PIP3 / (PIP3 + Km21) / Cell
- Function_for_Akt_phosphorylation__PIP3_modifier(Akt, Kcat22a, Km22a, PIP3, Cell) = Kcat22a * PIP3 * Akt / (Akt + Km22a) / Cell
- Function_for_Akt_dephosphorylation(Kcat22b, Km22b, Cell, pAkt) = Kcat22b * pAkt / (Km22b + pAkt) / Cell
- Function_for_C3G_phosphorylation__boundEGFR_modifier(C3G, Kcat23a, Km23a, bEGFR, Cell) = Kcat23a * bEGFR * C3G / (C3G + Km23a) / Cell
- Function_for_C3G_dephosphorylation(Cell, k23b, pC3G) = k23b * pC3G / Cell
- Function_for_Rap1_phosphorylation__pC3G_modifier(Kcat24, Km24, Rap1, Cell, pC3G) = Kcat24 * pC3G * Rap1 / (Rap1 + Km24) / Cell
- Function_for_Rap1_dephosphorylation__Rap1_GAP_modifer(Kcat25, Km25, Rap1Gap, Cell, pRap1) = Kcat25 * Rap1Gap * pRap1 / (pRap1 + Km25) / Cell
- Function_for_PKCD_synthesis(GSK3B, V26a, Cell, k26a) = V26a / (1 + (GSK3B / k26a)^2.5) / Cell
- Function_for_PKCD_degradation(PKCD, Cell, k26b) = k26b * PKCD / Cell
- Function_for_GSK3b_phosphorylation__pERK_modifier(GSK3B, Kcat27a, Cell, pERK) = Kcat27a * GSK3B * pERK / Cell
- Function_for_GSK3b_phosphorylation__pAkt_modifier(GSK3B, Kcat27b, Cell, pAkt) = Kcat27b * GSK3B * pAkt / Cell
- Function_for_GSK3b_synthesis(RKIP, Cell, k27c) = k27c * RKIP / Cell
- Function_for_GSK3b_dephosphorylation(Kcat27d, Cell, pGSK3B) = Kcat27d * pGSK3B / Cell
- Function_for_Dsh_activation(Dshi, W, Cell, k28) = k28 * Dshi * W / Cell
- Function_for_Dsh_deactivation(Dsha, Cell, k29) = k29 * Dsha / Cell
- Function_for_APC_Axin_GSK3b_complex_disassembly__Dsha_modifier(APCAxinGSK3B, Dsha, Cell, k30) = k30 * Dsha * APCAxinGSK3B / Cell
- Function_for_APC_Axin_GSK3b_complex_formation(APCAxin, APCAxinGSK3B, GSK3B, Cell, k311, k312) = (k311 * GSK3B * APCAxin - k312 * APCAxinGSK3B) / Cell
- Function_for_APC_and_Axin_phosphorylation__in_compound(APCAxinGSK3B, Cell, k32a) = k32a * APCAxinGSK3B / Cell
- Function_for_APC_and_Axin_dephosphorylation__in_compound(Cell, k32b, pAPCpAxinGSK3B) = k32b * pAPCpAxinGSK3B / Cell
- APC_Axin_complex_formation(APC, APCAxin, Axin, Cell, k33a1, k33a2) = (k33a1 * Axin * APC - k33a2 * APCAxin) / Cell
- Function_for_Axin_degradation(Axin, Cell, k33b) = k33b * Axin / Cell
- Function_for_Axin_synthesis(BCatenin, TCFBCatenin, Cell, k33c1, k33c2) = (k33c1 + k33c2 * (TCFBCatenin + BCatenin)) / Cell
- Function_for_pAPC_pAxin_GSK3b_bCatenin_complex_formation(BCatenin, Cell, k341, k342, pAPCpAxinGSK3B, pAPCpAxinGSK3BBCatenin) = (k341 * pAPCpAxinGSK3B * BCatenin - k342 * pAPCpAxinGSK3BBCatenin) / Cell
- Function_for_bCatenin_phosphorylation__in_compound(Cell, k35, pAPCpAxinGSK3BBCatenin) = k35 * pAPCpAxinGSK3BBCatenin / Cell
- Function_for_pAPC_pAxin_GSK3b_pbCatenin_complex_disassembly(Cell, k36, pAPCpAxinGSK3BpBCatenin) = k36 * pAPCpAxinGSK3BpBCatenin / Cell
- Function_for_APC_bCatenin_complex_formation(APC, APCBCatenin, BCatenin, Cell, k37a1, k37a2) = (k37a1 * APC * BCatenin - k37a2 * APCBCatenin) / Cell
- Function_for_bCatenin_synthesis(V37b, Cell) = V37b / Cell
- Function_for_bCatenin_degradation(BCatenin, Cell, k37c) = k37c * BCatenin / Cell
- Function_for_bCatenin_TCF_complex_binding(BCatenin, TCF, TCFBCatenin, Cell, k381, k382) = (k381 * BCatenin * TCF - k382 * TCFBCatenin) / Cell
- Function_for_X_synthesis(Km39, TCFBCatenin, Cell, k39) = k39 * TCFBCatenin^2 / (Km39^2 + TCFBCatenin^2) / Cell
- Function_for_X_degradation(X, Cell, k40) = k40 * X / Cell
- Function_for_pbCatenin_degradation(Cell, k41, pBCatenin) = k41 * pBCatenin / Cell
- Function_for_SOS_phosphorylation__PKCD__pERK_and_boundEGFR_modifiers_(PKCD, bEGFR, Cell, k51, k52, k53, k54, pERK) = (k51 * bEGFR + k52 + k53 * PKCD) / (1 + pERK / k54) / Cell
- Function_for_SOS_dephosphorylation(Cell, k6a, pSOS) = k6a * pSOS / Cell
- Function_for_SOS_dephosphorylation__pP90Rsk_modifier(Kcat6b, Km6b, Cell, pP90Rsk, pSOS) = Kcat6b * pP90Rsk * pSOS / (pSOS + Km6b) / Cell
- Function_for_Ras_phosphorylation__pSOS_modifier(Kcat7, Km7, Ras, Cell, pSOS) = Kcat7 * pSOS * Ras / (Ras + Km7) / Cell
- Function_for_Ras_synthesis(V8a, Cell) = V8a / Cell
- Function_for_Raf1_phosphorylation__pRas_modifier(Kcat9a, Km9a, Raf1, Cell, pRas) = Kcat9a * pRas * Raf1 / (Raf1 + Km9a) / Cell
- Function_for_freeEGFR_degradation(Cell, fEGFR, k3) = k3 * fEGFR / Cell
- Function_for_boundEGFR_degradation(bEGFR, Cell, k4) = k4 * bEGFR / Cell
- Function_for_PI3K_dephosphorylation(Cell, k19c, pPI3K) = k19c * pPI3K / Cell

Parameters
Kcat10a = 0.12633; Kcat10b = 15.1212; Kcat11a = 185.76; Kcat12 = 2.8324; Kcat13 = 9.8537; Kcat14 = 8.8912; Kcat16a = 0.8841; Kcat16b = 0.8841; Kcat17a = 0.12633; Kcat17b = 15.1212; Kcat18b = 0.02137; Kcat19a = 10.6737
Kcat19b = 0.07711; Kcat20 = 4; Kcat21 = 5.5; Kcat22a = 0.33; Kcat22b = 48.667; Kcat23a = 694.73; Kcat24 = 32.344; Kcat25 = 1509.4; Kcat27a = 0.002; Kcat27b = 0.04596; Kcat27d = 0.01541; Kcat6b = 1611.97
Kcat7 = 32.644; Kcat9a = 0.884096; Km10a = 1061.7; Km10b = 119355; Km11a = 4.7684e+06; Km12 = 518750; Km13 = 1.0073e+06; Km14 = 3.4965e+06; Km16a = 62645; Km16b = 62464.6; Km17a = 1061.71; Km17b = 119355
Km18b = 763523; Km19a = 184912; Km19b = 272056; Km20 = 4; Km21 = 0.08; Km22a = 100; Km22b = 100; Km23a = 6.0861e+06; Km24 = 35954.3; Km25 = 1.4324e+06; Km39 = 15; Km6b = 896896
Km7 = 35954.3; Km9a = 62464.6; Km9b = 15; V1 = 100; V15b = 4; V26a = 0.00154; V37b = 0.00705; V8a = 0.0717; W = 0; k11b1 = 1.1167e-05; k11b2 = 120; k15a = 1.3
k15c = 0.00193; k18a = 0.005; k19c = 0.005; k21 = 2.18503e-05; k22 = 0.121008; k23b = 2.5; k26a = 20; k26b = 0.000385; k27c = 0.00015; k28 = 0.003; k29 = 0.003; k3 = 0.00125
k30 = 0.000833; k311 = 0.001515; k312 = 0.01515; k32a = 0.00445; k32b = 0.002217; k33a1 = 0.01667; k33a2 = 0.8333; k33b = 0.002783; k33c1 = 1.37e-06; k33c2 = 1.667e-08; k341 = 0.01667; k342 = 2
k35 = 3.433; k36 = 3.433; k37a1 = 0.01667; k37a2 = 20; k37c = 4.283e-06; k381 = 0.01667; k382 = 0.5; k39 = 0.01; k4 = 0.2; k40 = 0.00025; k41 = 0.00695; k51 = 0.003465
k52 = 3.85e-05; k53 = 0.00028833; k54 = 1.5; k6a = 2.5; k9b = 0.025

This is Padala2017- ERK, PI3K/Akt and Wnt signalling network (Ras mutated) (BioModels BIOMD0000000654).

Organism: Homo sapiens
Publication: PMID 28367561, PMID 21391741
Annotated as: KEGG map04310, KEGG map04151, KEGG map04010, GO:0000165, GO:0051896, GO:0060828, GO:0043408, PW:0000605

Padala2017- ERK, PI3K/Akt and Wnt signalling network (Ras mutated)
Crosstalk model of the ERK, Wnt and Akt signalling pathways with Ras mutation.
This model is described in the article:
Cancerous perturbations within the ERK, PI3K/Akt, and Wnt/?-catenin signaling network constitutively activate inter-pathway positive feedback loops.
Padala RR, Karnawat R, Viswanathan SB, Thakkar AV, Das AB.
Mol Biosyst 2017 May; 13(5): 830-840
Abstract:
Perturbations in molecular signaling pathways are a result of genetic or epigenetic alterations, which may lead to malignant transformation of cells. Despite cellular robustness, specific genetic or epigenetic changes of any gene can trigger a cascade of failures, which result in the malfunctioning of cell signaling pathways and lead to cancer phenotypes. The extent of cellular robustness has a link with the architecture of the network such as feedback and feedforward loops. Perturbation in components within feedback loops causes a transition from a regulated to a persistently activated state and results in uncontrolled cell growth. This work represents the mathematical and quantitative modeling of ERK, PI3K/Akt, and Wnt/?-catenin signaling crosstalk to show the dynamics of signaling responses during genetic and epigenetic changes in cancer. ERK, PI3K/Akt, and Wnt/?-catenin signaling crosstalk networks include both intra and inter-pathway feedback loops which function in a controlled fashion in a healthy cell. Our results show that cancerous perturbations of components such as EGFR, Ras, B-Raf, PTEN, and components of the destruction complex cause extreme fragility in the network and constitutively activate inter-pathway positive feedback loops. We observed that the aberrant signaling response due to the failure of specific network components is transmitted throughout the network via crosstalk, generating an additive effect on cancer growth and proliferation.